1-deoxy-D-xylulose 5-phosphate biosynthesis in Salmonella gallinarum (strain 287/91 / NCTC 13346)

Class: Metabolic intermediate biosynthesis

Sub-pathway: 1-deoxy-D-xylulose 5-phosphate from D-glyceraldehyde 3-phosphate and pyruvate
Step 1 of 1: 1-deoxy-D-xylulose-5-phosphate synthase, gene dxs (SG0433), UniProt B5R6S3, EC 2.2.1.7
  D-glyceraldehyde 3-phosphate + pyruvate + H(+) = 1-deoxy-D-xylulose 5-phosphate + CO2 [RHEA:12605]
  Cofactors: Mg(2+), thiamine diphosphate
  Function: Catalyzes the acyloin condensation reaction between C atoms 2 and 3 of pyruvate and glyceraldehyde 3-phosphate to yield 1-deoxy-D-xylulose-5-phosphate (DXP).
  Evidence for the pathway: by sequence model
